PROTEIN-PII2 (cpd29531) in ModelSEED biochemistry

Formed in:
- URIDYLYL-PII2 <=> UMP + PROTEIN-PII2 (rxn28795)
Consumed in:
- UTP + PROTEIN-PII2 <=> PPi + URIDYLYL-PII2 (rxn28794, EC 2.7.7.59)